An enzyme

Reaction
NADPH + H+ + n oxidized hemoprotein = NADP+ + n reduced hemoprotein

Reactions in KEGG
NADPH + 2 Ferricytochrome <=> NADP+ + 2 Ferrocytochrome + H+ (R00106)
Cytochrome P-450 oxidized form + NADPH <=> Cytochrome P-450 reduced form + NADP+ + H+ (R05102)
NADPH + 2 Ferricytochrome b5 <=> NADP+ + 2 Ferrocytochrome b5 (R08539)
[Oxidized NADPH---hemoprotein reductase] + NADPH + H+ <=> [Reduced NADPH---hemoprotein reductase] + NADP+ (R08551)

Substrates
NADPH; H+; oxidized hemoprotein

Products
NADP+; reduced hemoprotein

Name of this enzyme: NADPH---hemoprotein reductase
EC 1.6.2.4
Class: Oxidoreductases > Acting on NADH or NADPH > With a heme protein as acceptor
Systematic name: NADPH:hemoprotein oxidoreductase
Also called: CPR; FAD-cytochrome c reductase; NADP-cytochrome c reductase; NADP-cytochrome reductase; NADPH-dependent cytochrome c reductase; NADPH:P-450 reductase; NADPH:ferrihemoprotein oxidoreductase; NADPH---cytochrome P-450 oxidoreductase; NADPH-cytochrome c oxidoreductase; NADPH-cytochrome c reductase; NADPH---cytochrome p-450 reductase; NADPH-ferricytochrome c oxidoreductase; NADPH-ferrihemoprotein reductase; TPNH2 cytochrome c reductase; TPNH-cytochrome c reductase; aldehyde reductase (NADPH-dependent); cytochrome P-450 reductase; cytochrome c reductase (reduced nicotinamide adenine dinucleotide phosphate, NADPH, NADPH-dependent); dihydroxynicotinamide adenine dinucleotide phosphate-cytochrome c reductase; ferrihemoprotein P-450 reductase; reduced nicotinamide adenine dinucleotide phosphate-cytochrome c reductase; reductase, cytochrome c (reduced nicotinamide adenine dinucleotide phosphate)

Comment
A flavoprotein containing both FMN and FAD. This enzyme catalyses the transfer of electrons from NADPH, an obligatory two-electron donor, to microsomal P-450 monooxygenases (e.g. EC 1.14.14.1, unspecific monooxygenase) by stabilizing the one-electron reduced form of the flavin cofactors FAD and FMN. It also reduces cytochrome b5 and cytochrome c. The number n in the equation is 1 if the hemoprotein undergoes a 2-electron reduction, and is 2 if it undergoes a 1-electron reduction.

Orthologs
cytochrome P450 / NADPH-cytochrome P450 reductase (cypD_E, CYP102A, K14338)
NADPH-ferrihemoprotein reductase (POR, K00327): human POR; budding yeast NCP1; Arabidopsis ATR1, ATR2

History
EC 1.6.2.4 created 1972, modified 2003

References
Haas E et al. The enzymatic reduction of cytochrome c, cytochrome c reductase. J Biol Chem 136:747-774 (1940)
Horecker BL. Triphosphopyridine nucleotide-cytochrome c reductase in liver. J Biol Chem 183:593-605 (1950)
Lu AY et al. Resolution of the cytochrome P-450-containing omega-hydroxylation system of liver microsomes into three components. J Biol Chem 244:3714-21 (1969) PMID:4389465
GIBSON QH et al. STUDIES ON THE MECHANISM OF MICROSOMAL TRIPHOSPHOPYRIDINE NUCLEOTIDE-CYTOCHROME C REDUCTASE. J Biol Chem 240:921-31 (1965) PMID:14275154
WILLIAMS CH Jr and KAMIN H. Microsomal triphosphopyridine nucleotide-cytochrome c reductase of liver. J Biol Chem 237:587-95 (1962) PMID:14007123
Masters BS et al. The mechanism of 1- and 2-electron transfers catalyzed by reduced triphosphopyridine nucleotide-cytochrome c reductase. J Biol Chem 240:4081-8 (1965) PMID:4378860
Sevrioukova IF and Peterson JA. NADPH-P-450 reductase: structural and functional comparisons of the eukaryotic and prokaryotic isoforms. Biochimie 77:562-72 (1995) PMID:8589067
Wang M et al. Three-dimensional structure of NADPH-cytochrome P450 reductase: prototype for FMN- and FAD-containing enzymes. Proc Natl Acad Sci U S A 94:8411-6 (1997) PMID:9237990
Munro AW et al. Determination of the redox properties of human NADPH-cytochrome P450 reductase. Biochemistry 40:1956-63 (2001) PMID:11329262
Gutierrez A et al. Electron transfer in human cytochrome P450 reductase. Biochem Soc Trans 31:497-501 (2003) PMID:12773143
